Estriol
Cyprinus carpio, Comparative Toxicogenomics Database, MeSH D004964

Estriol results in increased activity of protein:
- ESR1 (PMID 22000336)

Effects on cell and tissue processes:
- Estriol results in increased positive regulation of DNA-binding transcription factor activity, in HEK293 Cells (PMID 21721020)
- [Estriol results in increased positive regulation of DNA-binding transcription factor activity] which results in increased positive regulation of intracellular estrogen receptor signaling pathway, in HEK293 Cells (PMID 21721020)
